CREBBP-PELP1 complex

Organism: Homo sapiens

Reactions it takes part in
Proline-, glutamic acid- and leucine-rich protein 1 (PELP1) => EP300-PELP1 complex + CREBBP-PELP1 complex

Subunits
CREB-binding protein (CREBBP, UniProt Q92793), EC 2.3.1.48. Acetylates histones, giving a specific tag for transcriptional activation. Also acetylates non-histone proteins, like NCOA3 and FOXO1. Binds specifically to phosphorylated CREB and enhances its transcriptional activity toward cAMP-responsive genes. Acts as a coactivator of ALX1 in the presence of EP300.
Proline-, glutamic acid- and leucine-rich protein 1 (PELP1, UniProt Q8IZL8). Coactivator of estrogen receptor-mediated transcription and a corepressor of other nuclear hormone receptors and sequence-specific transcription factors. Plays a role in estrogen receptor (ER) genomic activity when present in the nuclear compartment by activating the ER target genes in a hormonal stimulation dependent manner. Can facilitate ER non-genomic signaling via SRC and PI3K interaction in the cytosol. Plays a role in E2-mediated cell cycle progression by interacting with RB1. May have important functional implications in ER/growth factor cross-talk. Interacts with several growth factor signaling components including EGFR and HRS. Involved in nuclear receptor signaling via its interaction with AR and NR3C1. May promote tumorigenesis via its interaction with and modulation of several oncogenes including SRC, PI3K, STAT3 and EGFR. Plays a role in cancer cell metastasis via its ability to modulate E2-mediated cytoskeleton changes and cell migration via its interaction with SRC and PI3K. Functions as the key stabilizing component of the Five Friends of Methylated CHTOP (5FMC) complex; the 5FMC complex is recruited to ZNF148 by methylated CHTOP, leading to desumoylation of ZNF148 and subsequent transactivation of ZNF148 target genes.